A compound

Properties:
  Formula: C12H14N2
  Exact mass: 186.1157
  Mol weight: 186.25

Pathways:
  Parkinson disease (map05012)

Networks:
  Parkinson disease (nt06463)

Classification:
  Pesticides > Pesticides > Herbicides > Bipyridinium herbicides

The compound described above: Paraquat
KEGG compound C14701
Also called: 1,1'-Dimethyl-4,4'-bipyridinium

Cross-references:
  CAS: 4685-14-7
  PubChem: 17395700
  PDB-CCD: KHJ[PDBj]
  NIKKAJI: J913J
